EC 4.2.3.24: amorpha-4,11-diene synthase (BRENDA) (part 1 of 2)
Reaction: (2E,6E)-farnesyl diphosphate = amorpha-4,11-diene + diphosphate
Class: Lyases > Carbon-oxygen lyases > Acting on phosphates
Synonyms: ADS, ADS1, ADS3963, amorpha-4,11-diene synthase, amorphadiene synthase, AMS
BRENDA pathways: sesquiterpene lactone biosynthesis
KEGG pathways: Biosynthesis of secondary metabolites; Sesquiterpenoid and triterpenoid biosynthesis
MetaCyc pathways: artemisinin and arteannuin B biosynthesis

Protein:
- Artemisia annua [Mercke 2000, Kim 2006, Bouwmeester 1999, Li 2006, Lubertozzi 2008, Olsson 2009, Ma 2009, Pu 2009, Alejos-Gonzalez 2011, Pu 2013, Chen 2017, Fang 2017, Abdallah 2016]
- Escherichia coli strain contains plasmid-borne copies of the mevalonate pathway from Saccharomyces cerevisiae, as well as the amorphadiene synthase(ADS) gene from Artemisia annua; Artemisia annua [Anthony 2008]
- cultivar Artemis; Artemisia annua [Catania 2018]
- expression in Escherichia coli; Artemisia annua [Picaud 2006, Martin 2003]
- expression in Escherichia coli with His-tag; Artemisia annua [Picaud 2005]
- the expression pattern of the GUS reporter gene, driven by the promoter of Artemisia annua ADS, is investigated in the model plant Arabidopsis thaliana; Artemisia annua [Kim 2008]
- AMS1 (A2TEY7); Artemisia annua [Eslami 2017]
- AMS1 (C5HG79); Artemisia annua, Artemisia annua L. [Alam 2011]
- AMS1 (Q9AR04); Artemisia annua [Lindahl 2006, Picaud 2007, Muangphrom 2016, Li 2016, Abdallah 2018]
- AMS1 (Q9AR04) (expression in Escherichia coli); Artemisia annua [Chang 2000]
- AMS1 (Q9AR04) (expression in Escherichia coli and nicotiana tabacum); Artemisia annua [Wallaart 2001]
- AMS1 (Q9AR04) (presence of conserved domain DDxxD and a motif SlwD, a casein kinase II phosphorylation domain site at position 104-107 in ADS3963 protein); Artemisia annua [Alam 3963]
- AMS1 (Q9AR04) (sequence of wild-type enzyme; yeast-conform variant of the gene, production in a transformed yeast); Artemisia annua [Jiang-Qiang 2009]

Reaction and mechanism:
- (2E,6E)-farnesyl diphosphate = amorpha-4,11-diene + diphosphate (enzyme first catalyzes a 1,6 ring closure with a subsequent 1,10 closure); Artemisia annua [Mercke 2000]
- (2E,6E)-farnesyl diphosphate = amorpha-4,11-diene + diphosphate (mechanism includes a bisabolyl carbocation and 1,3-hydride shift, detailed analysis); Artemisia annua [Kim 2006]
- (2E,6E)-farnesyl diphosphate = amorpha-4,11-diene + diphosphate (mechanism involves isomerzation of farnesyl diphosphate to (R)-nerolidyl diphosphate, ionization, and C-1,C-6-ring closure to generate a bisabolyl cation, followed by a 1,3-hydride shift, 1,10-ring closure, and deprotonation at either C-12 or C-13); Artemisia annua [Picaud 2006]

Natural substrates and products:
- ADS is one of the two rate-limiting enzymes in the amorphadiene biosynthetic pathway; Artemisia annua [Anthony 2008]
- key enzyme in the biosynthetic pathway of the antimalarial drug artemisinin; Artemisia annua [Wallaart 2001]
- (2E,6E)-farnesyl diphosphate -> amorpha-4,11-diene + diphosphate; Artemisia annua [Muangphrom 2016, Chen 2017, Fang 2017, Li 2016, Catania 2018, Eslami 2017, Abdallah 2016, Abdallah 2018]
- 2-trans,6-trans-farnesyl diphosphate -> amorpha-4,11-diene + diphosphate; Artemisia annua [Lindahl 2006, Li 2006, Kim 2008, Picaud 2007, Lubertozzi 2008, Anthony 2008]
- 2-trans,6-trans-farnesyl diphosphate -> amorpha-4,11-diene + diphosphate (product: amorpha-4,11-diene is a precursor of artemisin, a three-step oxidation is necessary); Artemisia annua [Jiang-Qiang 2009]

Substrates and products:
- H-1si-proton of substrate is transferred during the cyclization reaction to carbon 10 of amorphadiene, as a result of a 1,3-hydride-shift follwing initial 1,6 ring closure, while the H-1re-proton of substrate is retained on C-6 of the product; Artemisia annua [Picaud 2006]
- no substrate: geranyl diphosphate; Artemisia annua [Mercke 2000]
- significant increased product selectivity in the presence of Mn2+ or Co2+; Artemisia annua [Picaud 2005]
- (25R)-3beta-hydroxycholest-5-en-27-oate -> ?; Artemisia annua [Mercke 2000]
- (2E,6E)-farnesyl diphosphate -> amorpha-4,11-diene + diphosphate; Artemisia annua [Olsson 2009, Ma 2009, Pu 2009]
- (2E,6E)-farnesyl diphosphate -> amorpha-4,11-diene + diphosphate (product: dditionally production of 15 different sesquiterpenoids, detailed reaction scheme); Artemisia annua [Picaud 2005]
- farnesyl diphosphate -> amorpha-4,11-diene + diphosphate (product: additionally production of 15 different sesquiterpenoids, detailed reaction scheme); Artemisia annua [Picaud 2005]
- farnesyl diphosphate -> amorpha-4,7-diene + diphosphate; Artemisia annua [Chang 2000, Bouwmeester 1999]
- farnesyl diphosphate -> amorpha-4,7-diene + diphosphate (product: configuration is 1S,6R,7R,10R-amorpha-4,11-diene); Artemisia annua [Picaud 2006]
- farnesyl diphosphate -> amorpha-4,7-diene + diphosphate (product: major product, minor product is beat-sesquiphellandrene); Artemisia annua [Wallaart 2001]
- farnesyl diphosphate -> amorpha-4,7-diene + diphosphate (product: more than 90% of product, minor products are amorpha-4,7(11)-diene, gamma-humulene, amorpha-4-en-7-ol and others); Artemisia annua [Mercke 2000]
- geranyl diphosphate + H2O -> amorpha-4,11-diene + diphosphate (substrate in the presence of Mn2+ but not with Mg2+ or Co2+); Artemisia annua [Picaud 2005]
- Geranyl diphosphate -> ?; Artemisia annua [Picaud 2005]
- geranyl diphosphate -> alpha-terpineol + ocimene + myrcene + linalool (alpha-terpineol (39%) + ocimene (24%) + myrcene (19%) + linalool (11%)); Artemisia annua [Picaud 2005]

Metals and ions:
- Co2+ (increase in product selectivity at pH 6.5, inhibitory above 0.5 mM); Artemisia annua [Picaud 2005]
- Mg2+; Artemisia annua [Picaud 2005]
- Mg2+ (Km-value 0.07 mM); Artemisia annua [Mercke 2000]
- Mg2+ (contains three Mg2+ ions); Artemisia annua [Eslami 2017]
- Mg2+ (required); Artemisia annua [Chen 2017, Li 2016]
- Mn2+ (Km-value 0.013 mM); Artemisia annua [Mercke 2000]
- Mn2+ (increase in product selectivity at pH 6.5, inhibitory above 0.5 mM); Artemisia annua [Picaud 2005]

Inhibitors (-):
- not inhibited by phosphomevalonic acid; Artemisia annua [Chen 2017]
- ADP (about 20% inhibition at 15 mM); Artemisia annua [Chen 2017]
- ATP (more than 5fold reduction in enzyme activity at 15 mM ATP); Artemisia annua [Chen 2017]
- Co2+ (inhibitory above 0.5 mM); Artemisia annua [Picaud 2005]
- CTP (potent inhibitor, 75fold inhibition at 10 mM); Artemisia annua [Chen 2017]
- Cu2+ (complete inhibition); Artemisia annua [Picaud 2005]
- diphosphate (potent inhibitor); Artemisia annua [Chen 2017]
- Mn2+ (inhibitory above 0.5 mM); Artemisia annua [Picaud 2005]
- Ni2+; Artemisia annua [Picaud 2005]
- Zn2+ (complete inhibition); Artemisia annua [Picaud 2005]

IC50:
- 0.33 mM for diphosphate (at pH and °C); Artemisia annua [Chen 2017]

KM:
- the apparent Km value is 3.4 mmol/l; Artemisia annua [Li 2006]
- 0.0006 mM for farnesyl diphosphate (pH 7.0); Artemisia annua [Bouwmeester 1999]
- 0.0006 mM for farnesyl diphosphate (presence of Co2+, pH 7.5, 30°C); Artemisia annua [Picaud 2005]
- 0.0007 mM for farnesyl diphosphate (presence of Co2+, pH 6.5, 30°C); Artemisia annua [Picaud 2005]
- 0.0009 mM for (25R)-3beta-hydroxycholest-5-en-27-oate (pH 7.5); Artemisia annua [Mercke 2000]
- 0.0016 mM for farnesyl diphosphate (presence of Mg2+, pH 9.5, 30°C); Artemisia annua [Picaud 2005]
- 0.00191 mM for (2E,6E)-farnesyl diphosphate (mutant enzyme T447S, at pH 7.0 and 30°C); Artemisia annua [Fang 2017]
- 0.002 mM for farnesyl diphosphate (presence of Mg2+, pH 7.5, 30°C); Artemisia annua [Picaud 2005]
- 0.00203 mM for (2E,6E)-farnesyl diphosphate (wild type enzyme, at pH 7.0 and 30°C); Artemisia annua [Fang 2017]
- 0.00256 mM for (2E,6E)-farnesyl diphosphate (mutant enzyme T399S, at pH 7.0 and 30°C); Artemisia annua [Fang 2017]
- 0.0033 mM for farnesyl diphosphate (presence of Mg2+, pH 6.5, 30°C); Artemisia annua [Picaud 2005]
- 0.00366 mM for (2E,6E)-farnesyl diphosphate (mutant enzyme T296V, at pH 7.0 and 30°C); Artemisia annua [Fang 2017]
- 0.0042 mM for farnesyl diphosphate (presence of Mn2+, pH 7.5, 30°C); Artemisia annua [Picaud 2005]
- 0.00792 mM for (2E,6E)-farnesyl diphosphate (mutant enzyme T399S/T447S, at pH 7.0 and 30°C); Artemisia annua [Fang 2017]
- 0.008 mM for farnesyl diphosphate (presence of Mn2+, pH 6.5, 30°C); Artemisia annua [Picaud 2005]
- 0.0108 mM for (2E,6E)-farnesyl diphosphate (mutant enzyme T296A, at pH 7.2 and 30°C); Artemisia annua [Li 2016]
- 0.0153 mM for (2E,6E)-farnesyl diphosphate (wild type enzyme, at pH 7.2 and 30°C); Artemisia annua [Li 2016]
- 0.0169 mM for geranyl diphosphate (presence of Mn2+, pH 6.5, 30°C); Artemisia annua [Picaud 2005]
- 0.0198 mM for (2E,6E)-farnesyl diphosphate (mutant enzyme T296I, at pH 7.2 and 30°C); Artemisia annua [Li 2016]
- 0.0282 mM for (2E,6E)-farnesyl diphosphate (mutant enzyme T296V, at pH 7.2 and 30°C); Artemisia annua [Li 2016]
- 0.0282 mM for geranyl diphosphate (presence of Mn2+, pH 7.5, 30°C); Artemisia annua [Picaud 2005]
- 0.033 mM for (2E,6E)-farnesyl diphosphate (mutant enzyme T296S, at pH 7.2 and 30°C); Artemisia annua [Li 2016]

kcat:
- 0.00034 s-1 for geranyl diphosphate (presence of Mn2+, pH 7.5, 30°C); Artemisia annua [Picaud 2005]
- 0.0007 s-1 for geranyl diphosphate (presence of Mn2+, pH 6.5, 30°C); Artemisia annua [Picaud 2005]
- 0.00078 s-1 for (2E,6E)-farnesyl diphosphate (presence of Co2+, pH 7.5, 30°C); Artemisia annua [Picaud 2005]
- 0.0013 s-1 for (2E,6E)-farnesyl diphosphate (mutant enzyme T296I, at pH 7.2 and 30°C); Artemisia annua [Li 2016]
- 0.0013 s-1 for (2E,6E)-farnesyl diphosphate (presence of Co2+, pH 6.5, 30°C); Artemisia annua [Picaud 2005]
- 0.0015 s-1 for (2E,6E)-farnesyl diphosphate (mutant enzyme T296V, at pH 7.2 and 30°C); Artemisia annua [Li 2016]
- 0.0043 s-1 for (2E,6E)-farnesyl diphosphate (presence of Mg2+, pH 7.5, 30°C); Artemisia annua [Picaud 2005]
- 0.0059 s-1 for (2E,6E)-farnesyl diphosphate (mutant enzyme T296A, at pH 7.2 and 30°C); Artemisia annua [Li 2016]
- 0.0068 s-1 for (2E,6E)-farnesyl diphosphate (presence of Mg2+, pH 6.5, 30°C); Artemisia annua [Picaud 2005]
- 0.0075 s-1 for (2E,6E)-farnesyl diphosphate (mutant enzyme T296S, at pH 7.2 and 30°C); Artemisia annua [Li 2016]
- 0.0108 s-1 for (2E,6E)-farnesyl diphosphate (presence of Mn2+, pH 7.5, 30°C); Artemisia annua [Picaud 2005]
- 0.015 s-1 for (2E,6E)-farnesyl diphosphate (presence of Mn2+, pH 6.5, 30°C); Artemisia annua [Picaud 2005]
- 0.0154 s-1 for (2E,6E)-farnesyl diphosphate (presence of Mg2+, pH 9.5, 30°C); Artemisia annua [Picaud 2005]
- 0.0162 s-1 for (2E,6E)-farnesyl diphosphate (mutant enzyme T296V, at pH 7.0 and 30°C); Artemisia annua [Fang 2017]
- 0.0163 s-1 for (2E,6E)-farnesyl diphosphate (wild type enzyme, at pH 7.2 and 30°C); Artemisia annua [Li 2016]
- 0.186 s-1 for (2E,6E)-farnesyl diphosphate (wild type enzyme, at pH 7.0 and 30°C); Artemisia annua [Fang 2017]
- 0.321 s-1 for (2E,6E)-farnesyl diphosphate (mutant enzyme T399S, at pH 7.0 and 30°C); Artemisia annua [Fang 2017]
- 0.334 s-1 for (2E,6E)-farnesyl diphosphate (mutant enzyme T447S, at pH 7.0 and 30°C); Artemisia annua [Fang 2017]
- 0.518 s-1 for (2E,6E)-farnesyl diphosphate (mutant enzyme T399S/T447S, at pH 7.0 and 30°C); Artemisia annua [Fang 2017]

kcat/KM:
- 0.012 mM-1 s-1 for geranyl diphosphate (presence of Mn2+, pH 7.5, 30°C); Artemisia annua [Picaud 2005]
- 0.042 mM-1 s-1 for geranyl diphosphate (presence of Mn2+, pH 6.5, 30°C); Artemisia annua [Picaud 2005]
- 0.05 mM-1 s-1 for (2E,6E)-farnesyl diphosphate (mutant enzyme T296V, at pH 7.2 and 30°C); Artemisia annua [Li 2016]
- 0.07 mM-1 s-1 for (2E,6E)-farnesyl diphosphate (mutant enzyme T296I, at pH 7.2 and 30°C); Artemisia annua [Li 2016]
- 0.23 mM-1 s-1 for (2E,6E)-farnesyl diphosphate (mutant enzyme T296S, at pH 7.2 and 30°C); Artemisia annua [Li 2016]
- 0.55 mM-1 s-1 for (2E,6E)-farnesyl diphosphate (mutant enzyme T296A, at pH 7.2 and 30°C); Artemisia annua [Li 2016]
- 1.06 mM-1 s-1 for (2E,6E)-farnesyl diphosphate (wild type enzyme, at pH 7.2 and 30°C); Artemisia annua [Li 2016]
- 1.3 mM-1 s-1 for (2E,6E)-farnesyl diphosphate (presence of Co2+, pH 7.5, 30°C); Artemisia annua [Picaud 2005]
- 1.9 mM-1 s-1 for (2E,6E)-farnesyl diphosphate (presence of Mn2+, pH 6.5, 30°C); Artemisia annua [Picaud 2005]
- 125 mM-1 s-1 for (2E,6E)-farnesyl diphosphate (mutant enzyme T399S, at pH 7.0 and 30°C); Artemisia annua [Fang 2017]
- 174 mM-1 s-1 for (2E,6E)-farnesyl diphosphate (mutant enzyme T447S, at pH 7.0 and 30°C); Artemisia annua [Fang 2017]
- 2.1 mM-1 s-1 for (2E,6E)-farnesyl diphosphate (presence of Co2+, pH 6.5, 30°C); Artemisia annua [Picaud 2005]
- 2.1 mM-1 s-1 for (2E,6E)-farnesyl diphosphate (presence of Mg2+, pH 6.5, 30°C); Artemisia annua [Picaud 2005]
- 2.2 mM-1 s-1 for (2E,6E)-farnesyl diphosphate (presence of Mg2+, pH 7.5, 30°C); Artemisia annua [Picaud 2005]
- 2.6 mM-1 s-1 for (2E,6E)-farnesyl diphosphate (presence of Mn2+, pH 7.5, 30°C); Artemisia annua [Picaud 2005]
- 4.4 mM-1 s-1 for (2E,6E)-farnesyl diphosphate (mutant enzyme T296V, at pH 7.0 and 30°C); Artemisia annua [Fang 2017]
- 65 mM-1 s-1 for (2E,6E)-farnesyl diphosphate (mutant enzyme T399S/T447S, at pH 7.0 and 30°C); Artemisia annua [Fang 2017]
- 9.7 mM-1 s-1 for (2E,6E)-farnesyl diphosphate (presence of Mg2+, pH 9.5, 30°C); Artemisia annua [Picaud 2005]
- 92 mM-1 s-1 for (2E,6E)-farnesyl diphosphate (wild type enzyme, at pH 7.0 and 30°C); Artemisia annua [Fang 2017]

Specific activity:
- Strains transformed with the yeast-conform allele (ADSm) are more efficient in terms of production of amorpha-4,11-diene than those transformed with the plant gene. Production of amorpha-4,11-diene in the engineered yeasts containing ADSm gene is 10-20fold higher than the control; Artemisia annua [Jiang-Qiang 2009]
- 0.000002 µmol/min/mg (strain BL21DE3 pLysS Tuner, 6 g/l Inducer, sorbitol, betaine); Artemisia annua [Picaud 2007]
- 0.000002 µmol/min/mg (strain BL21DE3 pLysS Tuner, no Inducer); Artemisia annua [Picaud 2007]
- 0.000002 µmol/min/mg (strain BL21DE3 pLysS, without IPTG, sorbitol, betaine); Artemisia annua [Picaud 2007]
- 0.000003 µmol/min/mg (strain BL21DE3 pLysS Tuner, 1 g/l Inducer, sorbitol, betaine); Artemisia annua [Picaud 2007]
- 0.000003 µmol/min/mg (strain BL21DE3 pLysS Tuner, 3 g/l Inducer, sorbitol, betaine); Artemisia annua [Picaud 2007]
- 0.000003 µmol/min/mg (strain BL21DE3 pLysS Tuner, no Inducer, sorbitol, betaine); Artemisia annua [Picaud 2007]
- 0.000008 µmol/min/mg (strain BL21DE3 pLysS Tuner, 6 g/l Inducer); Artemisia annua [Picaud 2007]
- 0.000008 µmol/min/mg (strain BL21DE3 pLysS Tuner, without IPTG); Artemisia annua [Picaud 2007]
- 0.000008 µmol/min/mg (strain BL21DE3 pLysS Tuner, without IPTG, sorbitol, betaine); Artemisia annua [Picaud 2007]
- 0.000013 µmol/min/mg (strain BL21DE3 pLysS Tuner, 1 g/l Inducer); Artemisia annua [Picaud 2007]
- 0.000013 µmol/min/mg (strain BL21DE3 pLysS Tuner, 3 g/l Inducer); Artemisia annua [Picaud 2007]
- 0.00002 µmol/min/mg (strain BL21DE3 pLysS Tuner, 0.1 mM IPTG); Artemisia annua [Picaud 2007]
- 0.00002 µmol/min/mg (strain BL21DE3 pLysS Tuner, 0.2 mM IPTG); Artemisia annua [Picaud 2007]
- 0.00002 µmol/min/mg (strain BL21DE3 pLysS Tuner, 0.5 mM IPTG); Artemisia annua [Picaud 2007]
- 0.00002 µmol/min/mg (strain BL21DE3 pLysS, 6 g/l Inducer); Artemisia annua [Picaud 2007]
- 0.00002 µmol/min/mg (strain BL21DE3 pLysS, no Inducer); Artemisia annua [Picaud 2007]
- 0.00002 µmol/min/mg (strain BL21DE3 pLysS, no Inducer, sorbitol, betaine); Artemisia annua [Picaud 2007]
- 0.00002 µmol/min/mg (strain BL21DE3 pLysS, without IPTG); Artemisia annua [Picaud 2007]
- 0.00003 µmol/min/mg (strain BL21DE3 Tuner, 0.1 mM IPTG); Artemisia annua [Picaud 2007]
- 0.00003 µmol/min/mg (strain BL21DE3 Tuner, 0.2 mM IPTG); Artemisia annua [Picaud 2007]
- 0.00003 µmol/min/mg (strain BL21DE3 Tuner, 0.5 mM IPTG); Artemisia annua [Picaud 2007]
- 0.00003 µmol/min/mg (strain BL21DE3 Tuner, no Inducer); Artemisia annua [Picaud 2007]
- 0.00003 µmol/min/mg (strain BL21DE3 Tuner, without IPTG); Artemisia annua [Picaud 2007]
- 0.00003 µmol/min/mg (strain BL21DE3 pLysS, 0.1 mM IPTG); Artemisia annua [Picaud 2007]
- 0.00003 µmol/min/mg (strain BL21DE3 pLysS, 0.2 mM IPTG); Artemisia annua [Picaud 2007]
- 0.00003 µmol/min/mg (strain BL21DE3 pLysS, 0.5 mM IPTG); Artemisia annua [Picaud 2007]
- 0.00003 µmol/min/mg (strain BL21DE3 pLysS, 1 g/l Inducer); Artemisia annua [Picaud 2007]
- 0.00003 µmol/min/mg (strain BL21DE3 pLysS, 1 g/l Inducer, sorbitol, betaine); Artemisia annua [Picaud 2007]
- 0.00003 µmol/min/mg (strain BL21DE3 pLysS, 3 g/l Inducer); Artemisia annua [Picaud 2007]
- 0.00003 µmol/min/mg (strain BL21DE3 pLysS, 3 g/l Inducer, sorbitol, betaine); Artemisia annua [Picaud 2007]
- 0.00003 µmol/min/mg (strain BL21DE3 pLysS, 6 g/l Inducer, sorbitol, betaine); Artemisia annua [Picaud 2007]
- 0.00003 µmol/min/mg (strain BL21DE3, 0.1 mM IPTG); Artemisia annua [Picaud 2007]
- 0.00003 µmol/min/mg (strain BL21DE3, 0.2 mM IPTG); Artemisia annua [Picaud 2007]
- 0.00003 µmol/min/mg (strain BL21DE3, 0.5 mM IPTG); Artemisia annua [Picaud 2007]
- 0.00003 µmol/min/mg (strain BL21DE3, 1 g/l Inducer); Artemisia annua [Picaud 2007]
- 0.00003 µmol/min/mg (strain BL21DE3, 3 g/l Inducer); Artemisia annua [Picaud 2007]
- 0.00003 µmol/min/mg (strain BL21DE3, 6 g/l Inducer); Artemisia annua [Picaud 2007]
- 0.00005 µmol/min/mg (strain BL21DE3 Tuner, 1 g/l Inducer); Artemisia annua [Picaud 2007]
- 0.00005 µmol/min/mg (strain BL21DE3 Tuner, 3 g/l Inducer); Artemisia annua [Picaud 2007]
- 0.00005 µmol/min/mg (strain BL21DE3 Tuner, 6 g/l Inducer); Artemisia annua [Picaud 2007]
- 0.00005 µmol/min/mg (strain BL21DE3, no Inducer); Artemisia annua [Picaud 2007]
- 0.00005 µmol/min/mg (strain BL21DE3, without IPTG); Artemisia annua [Picaud 2007]
- 0.00006 µmol/min/mg (strain BL21DE3, without IPTG, sorbitol, betaine); Artemisia annua [Picaud 2007]
- 0.00008 µmol/min/mg (strain BL21DE3 Tuner, without IPTG, sorbitol, betaine); Artemisia annua [Picaud 2007]
- 0.0001 µmol/min/mg (strain BL21DE3 Tuner, 1 g/l Inducer, sorbitol, betaine); Artemisia annua [Picaud 2007]
- 0.00012 µmol/min/mg (strain BL21DE3 Tuner, 3 g/l Inducer, sorbitol, betaine); Artemisia annua [Picaud 2007]
- 0.00012 µmol/min/mg (strain BL21DE3, 1 g/l Inducer, sorbitol, betaine); Artemisia annua [Picaud 2007]
- 0.00012 µmol/min/mg (strain BL21DE3, no Inducer, sorbitol, betaine); Artemisia annua [Picaud 2007]
- 0.00013 µmol/min/mg (strain BL21DE3 Tuner, 6 g/l Inducer, sorbitol, betaine); Artemisia annua [Picaud 2007]
- 0.00013 µmol/min/mg (strain BL21DE3 Tuner, no Inducer, sorbitol, betaine); Artemisia annua [Picaud 2007]
- 0.00013 µmol/min/mg (strain BL21DE3, 3 g/l Inducer, sorbitol, betaine); Artemisia annua [Picaud 2007]
- 0.00015 µmol/min/mg (strain BL21DE3, 0.2 mM IPTG, sorbitol, betaine); Artemisia annua [Picaud 2007]
- 0.00015 µmol/min/mg (strain BL21DE3, 6 g/l Inducer, sorbitol, betaine); Artemisia annua [Picaud 2007]
- 0.0002 µmol/min/mg (strain BL21DE3 Tuner, 0.1 mM IPTG, sorbitol, betaine); Artemisia annua [Picaud 2007]
- 0.0002 µmol/min/mg (strain BL21DE3 Tuner, 0.2 mM IPTG, sorbitol, betaine); Artemisia annua [Picaud 2007]
- 0.0002 µmol/min/mg (strain BL21DE3 Tuner, 0.5 mM IPTG, sorbitol, betaine); Artemisia annua [Picaud 2007]
- 0.0002 µmol/min/mg (strain BL21DE3 pLysS Tuner, 0.1 mM IPTG, sorbitol, betaine); Artemisia annua [Picaud 2007]
- 0.0002 µmol/min/mg (strain BL21DE3 pLysS, 0.1 mM IPTG, sorbitol, betaine); Artemisia annua [Picaud 2007]
- 0.0002 µmol/min/mg (strain BL21DE3 pLysS, 0.2 mM IPTG, sorbitol, betaine); Artemisia annua [Picaud 2007]
- 0.0002 µmol/min/mg (strain BL21DE3 pLysS, 0.5 mM IPTG, sorbitol, betaine); Artemisia annua [Picaud 2007]
- 0.0002 µmol/min/mg (strain BL21DE3, 0.1 mM IPTG, sorbitol, betaine); Artemisia annua [Picaud 2007]
- 0.0002 µmol/min/mg (strain BL21DE3, 0.5 mM IPTG, sorbitol, betaine); Artemisia annua [Picaud 2007]
- 0.00025 µmol/min/mg (strain BL21DE3 pLysS Tuner, 0.2 mM IPTG, sorbitol, betaine); Artemisia annua [Picaud 2007]
- 0.00025 µmol/min/mg (strain BL21DE3 pLysS Tuner, 0.5 mM IPTG, sorbitol, betaine); Artemisia annua [Picaud 2007]
- 3.53 µmol/min/mg (pH 7.5, 35°C, recombinant enzyme); Artemisia annua [Chang 2000]

Function:
- metabolism (key enzyme in the biosynthesis of the antimalarial drug artemisinin); Artemisia annua [Abdallah 2016]
- metabolism (the enzyme is responsible for catalyzing the first committed step in artemisinin production); Artemisia annua [Catania 2018]

Expression:
- up-regulated (strongly induced by methyl jasmonate and chitosan); Artemisia annua [Ma 2009]
- up-regulated (temporary peak in expression after salicylic acid treatment); Artemisia annua [Pu 2009]

Localisation:
- protoplast; Artemisia annua [Kim 2008]

Source tissue:
- apical meristem; Artemisia annua [Pu 2013]
- cell culture; Artemisia annua [Lubertozzi 2008]
- flower; Artemisia annua [Li 2006]
- flower (most abundant in flower bud); Artemisia annua [Pu 2013]
- flower (young flower); Artemisia annua [Kim 2008]
- leaf; Artemisia annua [Li 2006, Alam 3963, Muangphrom 2016, Catania 2018]
- leaf (juvenile leaf); Artemisia annua [Kim 2008]
- leaf (most abundant in young leaf); Artemisia annua [Pu 2013]
- secretory trichome; Artemisia annua [Ma 2009]
- secretory trichome (apical cell); Artemisia annua [Olsson 2009]
- stem; Artemisia annua [Li 2006]
- trichome (expressed in 10-40% of the glandular trichomes of mature leaf); Artemisia annua [Pu 2013]

Post-translational modification:
- sequence contains no plastidial targeting sequence; Artemisia annua [Chang 2000]

Variants:
- G400A (the mutant accumulates more alpha-bisabolol compared to the wild type enzyme); Artemisia annua [Abdallah 2018]
- G439A (the mutant accumulates more alpha-bisabolol compared to the wild type enzyme); Artemisia annua [Abdallah 2018]
- G439A (the mutant displays 3-4fold increase in activity compared to the wild type enzyme); Artemisia annua [Abdallah 2018]
- H392A (the mutant displays 3-4fold increase in activity compared to the wild type enzyme); Artemisia annua [Abdallah 2018]
- H392I (the mutant displays 3-4fold increase in activity compared to the wild type enzyme); Artemisia annua [Abdallah 2018]
- H392N (the mutant displays 3-4fold increase in activity compared to the wild type enzyme); Artemisia annua [Abdallah 2018]
- H448A (the mutant shows about 4fold increase in catalytic efficiency compared to the wild type enzyme); Artemisia annua [Abdallah 2018]
- H448C (the mutant displays 4fold increase in activity compared to the wild type enzyme); Artemisia annua [Abdallah 2018]
- H448F (the mutant displays 4fold increase in activity compared to the wild type enzyme); Artemisia annua [Abdallah 2018]
- H448G (the mutant displays 2fold increase in activity compared to the wild type enzyme); Artemisia annua [Abdallah 2018]
- H448M (the mutant displays 2fold increase in activity compared to the wild type enzyme); Artemisia annua [Abdallah 2018]
- H448N (the mutant displays 3fold increase in activity compared to the wild type enzyme); Artemisia annua [Abdallah 2018]
- H448Q (the mutant displays 3fold increase in activity compared to the wild type enzyme); Artemisia annua [Abdallah 2018]
- H448R (the mutant displays 2fold increase in activity compared to the wild type enzyme); Artemisia annua [Abdallah 2018]
- H448S (the mutant displays 3fold increase in activity compared to the wild type enzyme); Artemisia annua [Abdallah 2018]
- H448T (the mutant displays 2fold increase in activity compared to the wild type enzyme); Artemisia annua [Abdallah 2018]
- H448V (the mutant displays 2fold increase in activity compared to the wild type enzyme); Artemisia annua [Abdallah 2018]
- K449M (the mutant displays 3-4fold increase in activity compared to the wild type enzyme); Artemisia annua [Abdallah 2018]
- L374Y (the mutant enzyme is inactive toward 1,10 closure); Artemisia annua [Fang 2017]
- L374Y/G439S (the mutant produces 51.9% bisabolyl-type compounds, including alpha-bisabolol (4.7%), beta-bisabolol (7.4%), and cis-gamma-bisabolene (38.6%)); Artemisia annua [Fang 2017]
- L374Y/L404V/L405I/G439S (the mutations lead to an enzyme generating 80% monocyclic bisabolyltype sesquiterpenes); Artemisia annua [Fang 2017]
- L515A (the mutant accumulates more alpha-bisabolol compared to the wild type enzyme); Artemisia annua [Abdallah 2018]
- L515C (the mutant accumulates more alpha-bisabolol compared to the wild type enzyme); Artemisia annua [Abdallah 2018]
- L515G (the mutant accumulates more alpha-bisabolol compared to the wild type enzyme); Artemisia annua [Abdallah 2018]
- L515S (the mutant accumulates more alpha-bisabolol compared to the wild type enzyme); Artemisia annua [Abdallah 2018]
- L515T (the mutant accumulates more alpha-bisabolol compared to the wild type enzyme); Artemisia annua [Abdallah 2018]
- Q518A (the mutant displays 3-4fold increase in activity compared to the wild type enzyme); Artemisia annua [Abdallah 2018]
- Q518L (the mutant displays 3-4fold increase in activity compared to the wild type enzyme); Artemisia annua [Abdallah 2018]
- T296A (the mutant predominantly retains amorphadiene synthase activity by converting (2E,6E)-farnesyl diphosphate to 78% amorpha-4,11-diene and 5% (E)-beta-farnesene); Artemisia annua [Li 2016]
- T296A (the mutant retains its cyclization ability producing amorpha-4,11-diene); Artemisia annua [Abdallah 2018]
- T296I (the mutant converts (2E,6E)-farnesyl diphosphate to 100% (E)-beta-farnesene); Artemisia annua [Li 2016]
- T296L (the mutant converts (2E,6E)-farnesyl diphosphate to 35.24% amorpha-4,11-diene and 54.05% (E)-beta-farnesene); Artemisia annua [Li 2016]
- T296L (the mutant loses its cyclization ability producing the acyclic beta-farnesene instead of amorpha-4,11-diene); Artemisia annua [Abdallah 2018]
- T296S (the mutant converts (2E,6E)-farnesyl diphosphate to 90.32% amorpha-4,11-diene and 1.57% (E)-beta-farnesene); Artemisia annua [Li 2016]
- T296S (the mutant retains its cyclization ability producing amorpha-4,11-diene); Artemisia annua [Abdallah 2018]
- T296V (the mutant is defective in allylic diphosphate isomerization but retains the ability to cyclize the intermediate (3R,6E)-nerolidyl diphosphate to amorpha-4,11-diene. The mutant catalyzes the abortive conversion of (2E,6E)-farnesyl diphosphate mainly into the acyclic product (E)-beta-farnesene (88%)); Artemisia annua [Li 2016]
- T296V (the mutant loses its cyclization ability producing the acyclic beta-farnesene instead of amorpha-4,11-diene); Artemisia annua [Abdallah 2018]
- T296V (the mutation impairs the ring closure activity almost completely. The mutant produces 93.7% linear (E)-beta-farnesene and 6.3% bicyclical amorpha-4,11-diene compared to the wild type enzyme (90% amorpha-4,11-diene)); Artemisia annua [Fang 2017]
- T296Y (the mutant loses its cyclization ability producing the acyclic beta-farnesene instead of amorpha-4,11-diene); Artemisia annua [Abdallah 2018]
- T399A (the mutant exhibits an increase in the level of amorpha-4,7-diene); Artemisia annua [Abdallah 2018]
- T399E (inactive); Artemisia annua [Abdallah 2018]
- T399F (inactive); Artemisia annua [Abdallah 2018]
- T399G (the mutant exhibits an increase in the level of amorpha-4,7-diene); Artemisia annua [Abdallah 2018]
- T399I (the mutant exhibits an increase in the level of amorpha-4,7-diene); Artemisia annua [Abdallah 2018]
- T399K (inactive); Artemisia annua [Abdallah 2018]
- T399L/T447G (the mutant shows compromised activity in regioselective deprotonation to yield 34.7 and 37.7% normal and aberrant deprotonation products, respectively); Artemisia annua [Fang 2017]
- T399M (inactive); Artemisia annua [Abdallah 2018]
- T399N (the mutant exhibits an increase in the level of amorpha-4,7-diene); Artemisia annua [Abdallah 2018]
- T399P (inactive); Artemisia annua [Abdallah 2018]
- T399Q (inactive); Artemisia annua [Abdallah 2018]
- T399R (inactive); Artemisia annua [Abdallah 2018]
- T399S (the mutant with increased catalytic efficiency produces 87.4% amorpha-4,11-diene compared to the wild type enzyme (90%)); Artemisia annua [Fang 2017]
- T399S/H448A (the mutations improve the kcat value by 5times but at the expense of a raised Km making its catalytic efficiency about 3 times higher compared to the wild type enzyme); Artemisia annua [Abdallah 2018]
- T399S/T447S (the mutant with reduced catalytic efficiency produces 72.1% amorpha-4,11-diene compared to the wild type enzyme (90%)); Artemisia annua [Fang 2017]
- T399V (the mutant exhibits an increase in the level of amorpha-4,7-diene); Artemisia annua [Abdallah 2018]
- T447S (the mutant with increased catalytic efficiency produces 76.9% amorpha-4,11-diene compared to the wild type enzyme (90%)); Artemisia annua [Fang 2017]
- V396A (the mutant displays 3-4fold increase in activity compared to the wild type enzyme); Artemisia annua [Abdallah 2018]
- V396I (the mutant displays 3-4fold increase in activity compared to the wild type enzyme); Artemisia annua [Abdallah 2018]

References:
[Mercke 2000] Mercke, P.; Bengtsson, M.; Bouwmeester, H.J.; Posthumus, M.A.; Brodelius, P.E. Molecular cloning, expression, and characterization of amorpha-4,11-diene synthase, a key enzyme of artemisinin biosynthesis in Artemisia annua L. (2000), Arch. Biochem. Biophys., 381, 173-180.
[Chang 2000] Chang, Y.J.; Song, S.H.; Park, S.H.; Kim, S.U. Amorpha-4,11-diene synthase of Artemisia annua: cDNA isolation and bacterial expression of a terpene synthase involved in artemisinin biosynthesis (2000), Arch. Biochem. Biophys., 383, 178-184.
[Picaud 2005] Picaud, S.; Olofsson, L.; Brodelius, M.; Brodelius, P.E. Expression, purification, and characterization of recombinant amorpha-4,11-diene synthase from Artemisia annua L (2005), Arch. Biochem. Biophys., 436, 215-226.
[Picaud 2006] Picaud, S.; Mercke, P.; He, X.; Sterner, O.; Brodelius, M.; Cane, D.E.; Brodelius, P.E. Amorpha-4,11-diene synthase: mechanism and stereochemistry of the enzymatic cyclization of farnesyl diphosphate (2006), Arch. Biochem. Biophys., 448, 150-155.
[Kim 2006] Kim, S.H.; Heo, K.; Chang, Y.J.; Park, S.H.; Rhee, S.K.; Kim, S.U. Cyclization mechanism of amorpha-4,11-diene synthase, a key enzyme in artemisinin biosynthesis (2006), J. Nat. Prod., 69, 758-762.
[Martin 2003] Martin, V.J.; Pitera, D.J.; Withers, S.T.; Newman, J.D.; Keasling, J.D. Engineering a mevalonate pathway in Escherichia coli for production of terpenoids (2003), Nat. Biotechnol., 21, 796-802.
[Bouwmeester 1999] Bouwmeester, H.J.; Wallaart, T.E.; Janssen, M.H.A.; Van Loo, B.; Jansen, B.J.M.; Posthumus, M.A.; Schmidt, C.O.; De Kraker, J.W.; Konig, W.A.; Franssen, M.C.R. Amorpha-4,11-diene synthase catalyzes the first probable step in artemisinin biosynthesis (1999), Phytochemistry, 52, 843-854.
[Wallaart 2001] Wallaart, T.E.; Bouwmeester, H.J.; Hille, J.; Poppinga, L.; Maijers, N.C.A. Amorpha-4,11-diene synthase: cloning and functional expression of a key enzyme in the biosynthetic pathway of the novel antimalarial drug artemisinin (2001), Planta, 212, 460-465.
[Lindahl 2006] Lindahl, A.L.; Olsson, M.E.; Mercke, P.; Tollbom, O.; Schelin, J.; Brodelius, M.; Brodelius, P.E. Production of the artemisinin precursor amorpha-4,11-diene by engineered Saccharomyces cerevisiae (2006), Biotechnol. Lett., 28, 571-580.
[Li 2006] Li, Z.; Liu, Y.; Liu, B.; Wang, H.; Ye, H.; Li, G. Cloning, E. coli expression and molecular analysis of amorpha-4,11-diene synthase from a high-yield strain of Artemisia annua L (2006), J. Integr. Plant Biol., 48, 1486-1492.
[Kim 2008] Kim, S.H.; Chang, Y.J.; Kim, S.U. Tissue specificity and developmental pattern of amorpha-4,11-diene synthase (ADS) proved by ADS promoter-driven GUS expression in the heterologous plant, Arabidopsis thaliana (2008), Planta Med., 74, 188-193.
[Picaud 2007] Picaud, S.; Olsson, M.E.; Brodelius, P.E. Improved conditions for production of recombinant plant sesquiterpene synthases in Escherichia coli (2007), Protein Expr. Purif., 51, 71-79.
[Jiang-Qiang 2009] Jiang-Qiang, K.; Wei, W.; Li-Na, W.; Xiao-Dong, Z.; Ke-Di, C.; Ping, Z. The improvement of amorpha-4,11-diene production by a yeast-conform variant (2009), J. Appl. Microbiol., 106, 941-951.
[Lubertozzi 2008] Lubertozzi, D.; Keasling, J.D. Expression of a synthetic Artemesia annua amorphadiene synthase in Aspergillus nidulans yields altered product distribution (2008), J. Ind. Microbiol. Biotechnol., 35, 1191-1198.
[Anthony 2008] Anthony, J.R.; Anthony, L.C.; Nowroozi, F.; Kwon, G.; Newman, J.D.; Keasling, J.D. Optimization of the mevalonate-based isoprenoid biosynthetic pathway in Escherichia coli for production of the anti-malarial drug precursor amorpha-4,11-diene (2008), Metab. Eng., 11, 13-19.
[Olsson 2009] Olsson, M.E.; Olofsson, L.M.; Lindahl, A.L.; Lundgren, A.; Brodelius, M.; Brodelius, P.E. Localization of enzymes of artemisinin biosynthesis to the apical cells of glandular secretory trichomes of Artemisia annua L (2009), Phytochemistry, 70, 1123-1128.
[Ma 2009] Ma, D.; Pu, G.; Lei, C.; Ma, L.; Wang, H.; Guo, Y.; Chen, J.; Du, Z.; Wang, H.; Li, G.; Ye, H.; Liu, B. Isolation and characterization of AaWRKY1, an Artemisia annua transcription factor that regulates the amorpha-4,11-diene synthase gene, a key gene of artemisinin biosynthesis (2009), Plant Cell Physiol., 50, 2146-2161.
[Pu 2009] Pu, G.B.; Ma, D.M.; Chen, J.L.; Ma, L.Q.; Wang, H.; Li, G.F.; Ye, H.C.; Liu, B.Y. Salicylic acid activates artemisinin biosynthesis in Artemisia annua L (2009), Plant Cell Rep., 28, 1127-1135.
[Alam 3963] Alam, P.; Kiran, U.; Ahmad, M.M.; Kamaluddin, M.M.; Khan, M.A.; Jhanwar, S.; Abdin, M. Isolation, characterization and structural studies of amorpha - 4, 11-diene synthase (ADS(3963)) from Artemisia annua L (2010), Bioinformation, 4, 421-429.
[Alam 2011] Alam, P.; Abdin, M.Z. Over-expression of HMG-CoA reductase and amorpha-4,11-diene synthase genes in Artemisia annua L. and its influence on artemisinin content (2011), Plant Cell Rep., 30, 1919-1928.
[Alejos-Gonzalez 2011] Alejos-Gonzalez, F.; Qu, G.; Zhou, L.L.; Saravitz, C.H.; Shurtleff, J.L.; Xie, D.Y. Characterization of development and artemisinin biosynthesis in self-pollinated Artemisia annua plants (2011), Planta, 234, 685-697.
[Pu 2013] Pu, G.; Ma, D.; Wang, H.; Ye, H.; Liu, B. Expression and localization of amorpha-4,11-diene synthase in Artemisia annua L. (2013), Plant Mol. Biol. Rep., 31, 32-37.
[Muangphrom 2016] Muangphrom, P.; Seki, H.; Suzuki, M.; Komori, A.; Nishiwaki, M.; Mikawa, R.; Fukushima, E.O.; Muranaka, T. Functional analysis of amorpha-4,11-diene synthase (ADS) homologs from non-artemisinin-producing artemisia species the discovery of novel koidzumiol and (+)-alpha-bisabolol synthases (2016), Plant Cell Physiol., 57, 1678-1688 .
[Chen 2017] Chen, X.; Zhang, C.; Zou, R.; Stephanopoulos, G.; Too, H.P. In vitro metabolic engineering of amorpha-4,11-diene biosynthesis at enhanced rate and specific yield of production (2017), ACS Synth. Biol., 6, 1691-1700 .
[Fang 2017] Fang, X.; Li, J.X.; Huang, J.Q.; Xiao, Y.L.; Zhang, P.; Chen, X.Y. Systematic identification of functional residues of Artemisia annua amorpha-4,11-diene synthase (2017), Biochem. J., 474, 2191-2202 .
[Li 2016] Li, Z.; Gao, R.; Hao, Q.; Zhao, H.; Cheng, L.; He, F.; Liu, L.; Liu, X.; Chou, W.K.; Zhu, H.; Cane, D.E. The T296V mutant of amorpha-4,11-diene synthase is defective in allylic diphosphate isomerization but retains the ability to cyclize the intermediate (3R)-nerolidyl diphosphate to amorpha-4,11-diene (2016), Biochemistry, 55, 6599-6604 .
[Catania 2018] Catania, T.M.; Branigan, C.A.; Stawniak, N.; Hodson, J.; Harvey, D.; Larson, T.R.; Czechowski, T.; Graham, I.A. Silencing amorpha-4,11-diene synthase genes in Artemisia annua leads to FPP accumulation (2018), Front. Plant Sci., 9, 547 .
[Eslami 2017] Eslami, H.; Mohtashami, S.K.; Basmanj, M.T.; Rahati, M.; Rahimi, H. An in-silico insight into the substrate binding characteristics of the active site of amorpha-4,11-diene synthase, a key enzyme in artemisinin biosynthesis (2017), J. Mol. Model., 23, 202 .
[Abdallah 2016] Abdallah, I.I.; Czepnik, M.; van Merkerk, R.; Quax, W.J. Insights into the three-dimensional structure of amorpha-4,11-diene synthase and probing of plasticity residues (2016), J. Nat. Prod., 79, 2455-2463 .
[Abdallah 2018] Abdallah, I.I.; van Merkerk, R.; Klumpenaar, E.; Quax, W.J. Catalysis of amorpha-4,11-diene synthase unraveled and improved by mutability landscape guided engineering (2018), Sci. Rep., 8, 9961 .